Drug: Leucocianidol (INN)
KEGG drug D08112
Also called: Flavan (TN)

Properties
- Formula: C15H14O7
- Exact mass: 306.0740
- Mol weight: 306.27

Efficacy
- Vascular protectant

Comment
- Drug acting on the complex of varicose symptoms
- Same as: C05906

Cross-references
- CAS: 480-17-1
- PubChem: 96024802
- ChEBI: 11412
- LigandBox: D08112
- J-GLOBAL: J6.163H
